RORs’ signaling pathway
Distinct functions and prognostic values of RORs in gastric cancer. Feng Gu, et al. Open Med (Wars). 2020;15(1):424-434. PMC7711859, F1

Automatic matches of the figure's words to Homo sapiens gene names (unchecked): WNT1, WNT2, WNT2B, WNT3, WNT3A, WNT4, WNT6, WNT7A, WNT7B, WNT8A, WNT8B, WNT9A, WNT9B, WNT10A, WNT10B, WNT11, WNT16, WNT5A, WNT5B, MAPK8, MAPK9, MAPK10, PIK3CA, PIK3CB, PIK3CD, PIK3CG, PIK3R3, PIK3R4, PIK3R5, PIK3R6, PIK3R1, PIK3R2
